EC 3.1.4 (BRENDA)
KEGG pathways: Ether lipid metabolism; Glycerophospholipid metabolism
MetaCyc pathways: ceramide and sphingolipid recycling and degradation (yeast); dolichol and dolichyl phosphate biosynthesis; phosphatidylglycerol degradation; tRNA splicing I